Candidate Homo sapiens genes, from OCR of the figure and alias matching: TNF, IL6, IL1B, IRF6, MAPK8, MAPK9, MAPK10, MAP2K7, MAP2K1, MAP2K2, CRK, MAPK14, MAPK1, AIMP2, GRAP2, AHSA1, POLDIP2, MAPK11, MAPK12, MAPK13, MAPK3, PIK3CA, PIK3CB, PIK3CD, PIK3CG, PIK3R3, PIK3R4, PIK3R5, PIK3R6, PIK3R1, PIK3R2, AKT1, AKT2, AKT3

Caption: CG confers anti-inflammatory effects by inhibiting the phosphorylation pathway of MAPK signaling pathway, thereby improving the intestinal microenvironment and reducing the production of liver fibrosis through the “gut-liver axis”.
Paper: Cichorium pumilum Jacq Extract Inhibits LPS-Induced Inflammation via MAPK Signaling Pathway and Protects Rats From Hepatic Fibrosis Caused by Abnormalities in the Gut-Liver Axis. Chang Han, et al. Front Pharmacol. 2021;12:683613. PMC8117150, F10
Pathway figure: Cichorium pumilum Jacq Extract Inhibits LPS-Induced Inflammation via MAPK Signaling Pathway and Protects Rats From Hepatic Fibrosis Caused by Abnormalities in the Gut-Liver Axis
